The mechanism of action of statins on the mevalonate pathway
Potentiating the effects of radiotherapy in rectal cancer: the role of aspirin, statins and metformin as adjuncts to therapy. K J Gash, et al. Br J Cancer. 2017 Jul 11;117(2):210-219. PMC5520519, F2

The mechanism of action of statins on the mevalonate pathway. Statins are competitive inhibitors of the enzyme 3-hydroxy-3-methyl-glutaryl-coenzyme A reductase (HMG CoA reductase). This is a critical enzyme in the production of mevalonate and inhibition consequently reduces its derivatives, cholesterol, steroids and isoprenoids. Importantly in cancer, inhibition of this pathway reduces specific prenylated proteins, such as RAS.

Candidate Homo sapiens genes, from OCR of the figure and alias matching: NRAS, KRAS, HRAS
